hsa-miR-6873-3p
Homo sapiens, miRTarBase

Content: experimentally tested microRNA to target interactions; genes are those of the organism named

Weak evidence from HITS-CLIP, PMID 19536157 (55):
LHX5 EDN2 PPP1CB F2RL1 NLN ZNF292 RNF8 GARIN1A CYP4F11 CLLU1-AS1 RHOH ACVRL1 SACK1F TMEM196 PPP1R3E GALR1 TMPRSS11B EMCN AP5M1 NPVF LGSN TRIM27 FIG4 SLC35F2 CMKLR1
FAM3D THBS2 DIP2A ATP2B1 ANKRD18A SUSD1 OSTM1 MPPE1 GALP ZFP30 SMIM14 JADE3 ZNF343 TRIM66 SLC25A26 CBLB CCBE1 ALKBH3 VMP1 CSNK1A1 RAB3C PALM GYS1 GJB1 CMC4
B4GALNT3 PKHD1 TTLL11 PPP6R1 HNRNPA3

Weak evidence from HITS-CLIP, PMID 23313552 (6):
MIDN, REL, RPP25, ZNF208, ZNF594, ZNF682

Weak evidence from HITS-CLIP, PMID 23824327 (255):
CFHR5, TADA2A, VAPA, CPXM2, MEI1, PRCP, MYORG, CD86, PARD3B, NPAP1, KLF2, TSC1, SIGLEC15, DHRS3, SRM, TIMM10, TGFBR3, PITPNM3, TBXA2R, SLC5A12, LRRTM2, SPATS2L, CYLD, FMN1, CD68,
INMT, ATXN7, PLXNA4, SORCS2, GPR26, CD200, GDAP1L1, PROM1, STAT5A, CST3, TAB1, ABCC12, SPIB, PAK6, CYSLTR2, BBX, GJD2, KIF1C, PHF3, FBXO2, HIVEP3, HSPA6, ATP9A, TBL2, SUGT1,
ZFP1, GK5, VPS18, RFT1, ABCF3, CACNG8, MICA, KCNK6, PAGR1, ADPRH, RAP2B, FGF9, PIP4P2, MX2, OLIG3, PLEKHA2, EXOC7, CADM2, TGFA, QSOX2, PRLR, EGFLAM, LPP, CMBL, SERTAD4,
TXLNB, SH3TC2, ATG10, C1orf115, PCDH17, SIK2, GRID1, PLEKHA6, SPOP, CHD9, ZNF551, PLPP3, FBXL20, EPHX2, DDX53, ZNF516, LIMCH1, BAZ2A, LZIC, ELAVL3, CABP4, HIP1, KCNJ6, NDUFB5, IGSF9B,
ZNF557, LEAP2, RCAN1, MYO1F, ATP6AP1L, HSPA5, CCL16, SAMHD1, ZDHHC21, BICC1, NFE2L1, NUP42, AS3MT, PALM2AKAP2, TRIM33, NEURL1B, STRN, STK17A, MAGEB4, PLCL1, ID4, WNT4, HHAT, WDR77, AGTRAP,
TRIB2, RIMS4, PLSCR1, DUSP10, KLHL12, NLGN4X, DNAH10OS, PRDM10, TTF2, ONECUT3, POU2F1, QNG1, CAPN6, CABP7, HOXA13, LRRC40, GABRA1, HIBADH, ANKRD28, ACTN2, SHOX2, PDGFA, AGPAT1, WSCD2, ZDHHC22,
ZCCHC2, LHX9, OPRM1, EMP2, SEPTIN3, CSNK2A1, MGRN1, DPF3, KANSL1, GIN1, GOSR2, ZDHHC9, EVC2, LTF, CAPRIN1, CRISP1, CALHM5, ZYG11B, GATM, NFKBID, RBM20, VAMP8, TSHZ2, ATXN1, PLA2G7,
DHTKD1, ATP1A3, SLC41A2, SS18, CTU1, UBE2H, FOXE1, PSMB5, NAV2, USP32, PGM2L1, NHERF2, FAM20B, DIAPH1, MDM2, SLCO5A1, BSND, WDR70, NRN1, AIFM2, ASAH2B, ANTXR2, OR6A2, GPX8, SCN2B,
TECPR2, DEPP1, RWDD1, ASCL1, COG6, CALCOCO2, AICDA, SEMA3E, CCR5, QRSL1, ARNT, GABRG2, HOXB5, FAXC, SPRY3, FREM2, RANGAP1, FAM110A, PDE3A, PTGDR2, MTFR1L, GPR37L1, FOXL1, TSKU, COL4A4,
ENTPD5, GALC, WDR59, STARD7, SETBP1, NFIX, RDX, SPATS2, HRK, GPRASP3, HHIP, SIX4, EMX2, SLCO3A1, EHD4, TMEM151B, IFI44L, GAPVD1, GFPT1, SHOX, DENND5B, SORD, RAB8A, FBXL16, TENT5A,
MMAB, QPRT, CDH8, SMG7, C8orf33

Weak evidence from HITS-CLIP, PMID 24906430 (10):
ACSM2A ASAH2 CD300E CPEB3 GRAMD1B LINS1 RNF152 RREB1 TNS1 YAE1

Weak evidence from HITS-CLIP, PMID 27418678 (5):
ARHGEF9, METAP1, ANKS4B, MRPS23, ZBTB20

Weak evidence from HITS-CLIP, PMID 28735896 (1):
LARP4B

Weak evidence from PAR-CLIP, PMID 20371350 (13):
ARF6, LARP1, RPS21, ZNF207, ZNF23, ZNF286A, ZNF286B, ZNF415, ZNF431, ZNF468, ZNF480, ZNF611, ZNF83

Weak evidence from PAR-CLIP, PMID 21572407 (11):
ZNF117, ZNF439, MTA3, ZNF662, RPS15A, SLC6A8, SH3PXD2A, AKT1, RRAGC, FRMD3, MC2R

Weak evidence from PAR-CLIP, PMID 22012620 (8):
- CFAP97D1 (CFAP97 domain containing 1)
- GRIN2B (glutamate ionotropic receptor NMDA type subunit 2B)
- IGF1R (insulin like growth factor 1 receptor)
- IL5RA (interleukin 5 receptor subunit alpha)
- LRP6 (LDL receptor related protein 6)
- LSAMP (limbic system associated membrane protein)
- SNRK (SNF related kinase)
- TRUB1 (TruB pseudouridine synthase family member 1)

Weak evidence from PAR-CLIP, PMID 22100165 (3):
ARL15, KARS1, SIX1

Weak evidence from PAR-CLIP, PMID 23446348 (9):
- MAPK1 (mitogen-activated protein kinase 1)
- PRORP (protein only RNase P catalytic subunit)
- ZNF616 (zinc finger protein 616)
- ZNF701 (zinc finger protein 701)
- ZNF90 (zinc finger protein 90)
- TUBB4A (tubulin beta 4A class IVa)
- TMCO1 (transmembrane and coiled-coil domains 1)
- HSF5 (heat shock transcription factor 5)
- GPATCH11 (G-patch domain containing 11)

Weak evidence from PAR-CLIP, PMID 23592263 (1):
- PANK1 (pantothenate kinase 1)

Weak evidence from PAR-CLIP, PMID 24398324 (4):
PTCH2, ZNF669, ZNF667, ZNF791

Weak evidence from PAR-CLIP, PMID 26701625 (9):
- MEPCE (methylphosphate capping enzyme)
- HDGF (heparin binding growth factor)
- NPLOC4 (NPL4 homolog, ubiquitin recognition factor)
- TRAF7 (TNF receptor associated factor 7)
- LIF (LIF interleukin 6 family cytokine)
- PEAK1 (pseudopodium enriched atypical kinase 1)
- CLU (clusterin)
- DDR2 (discoidin domain receptor tyrosine kinase 2)
- SGTA (small glutamine rich tetratricopeptide repeat co-chaperone alpha)

Weak evidence from PAR-CLIP, PMID 27292025 (1):
MDM4
